Reaction: UDP (MNXM1102128) + 3-Methyl-2-butenyl beta-D-glucoside (MNXM166197) = UDP-alpha-D-glucose (MNXM1364019) + prenol (MNXM737751)
Not balanced or not checked.
Compounds:
- UDP (MNXM1102128; chebi:58223), C9H11N2O12P2, charge -3, SMILES O=C1C=CN([C@@H]2O[C@H](COP(=O)([O-])OP(=O)([O-])[O-])[C@@H](O)[C@H]2O)C(=O)N1
- 3-Methyl-2-butenyl beta-D-glucoside (MNXM166197; sabiorkM:28861)
- UDP-alpha-D-glucose (MNXM1364019; chebi:58885), C15H22N2O17P2, charge -2, SMILES O=C1C=CN([C@@H]2O[C@H](COP(=O)([O-])OP(=O)([O-])O[C@H]3O[C@H](CO)[C@@H](O)[C@H](O)[C@H]3O)[C@@H](O)[C@H]2O)C(=O)N1
- prenol (MNXM737751; chebi:16019), C5H10O, charge 0, SMILES CC(C)=CCO

The same reaction in each source database:
- SABIO-RK: UDPglucose + Prenol = UDP + 3-Methyl-2-butenyl beta-D-glucoside

Names: cyanohydrin beta-glucosyltransferase
EC numbers: 2.4.1.85 (cyanohydrin beta-glucosyltransferase)
Source identifiers: SABIO-RK 13491
MetaNetX MNXR144402
